Aluminum Hydroxide
Rattus norvegicus, Comparative Toxicogenomics Database, MeSH D000536

Aluminum Hydroxide results in decreased expression of protein:
- Abcc2 (PMID 14976346)

Aluminum Hydroxide results in decreased activity of protein:
- Cat (PMID 14976346)
